MNXR170606: reaction in the MetaNetX namespace

Reaction: 2 Fe(II)-[cytochrome c] (MNXM1090057) + chloroacetaldehyde (MNXM1816) = 2 Fe(III)-[cytochrome c] (MNXM1090881) + 2-chloroethanol (MNXM2318)
Not balanced or not checked.
Compounds:
- Fe(II)-[cytochrome c] (MNXM1090057; rheaG:10350)
- chloroacetaldehyde (MNXM1816; chebi:27871), C2H3ClO, charge 0, SMILES O=CCCl
- Fe(III)-[cytochrome c] (MNXM1090881; rheaG:14399)
- 2-chloroethanol (MNXM2318; chebi:28200), C2H5ClO, charge 0, SMILES OCCCl

The same reaction in each source database:
- Rhea 55944: 2-chloroethanol + 2 Fe(III)-[cytochrome c] = chloroacetaldehyde + 2 Fe(II)-[cytochrome c] + 2 H(+)
